L-2-AMINO-ACID (cpd27344) in ModelSEED biochemistry

formula C2H4NO2R, charge 0; SMILES *[C@H]([NH3+])C(=O)[O-]

MetaCyc L-2-AMINO-ACID

Formed in:
- H2O + Protein-Amino-Acids <=> L-2-AMINO-ACID + Peptides (rxn18069, EC 3.4.17.16)
- H2O + 2 H+ + N-Carbamoyl-L-Amino-Acids <=> CO2 + NH3 + L-2-AMINO-ACID (rxn18174, EC 3.5.1.87)
- H2O <=> L-2-AMINO-ACID (rxn19255, EC 3.4.17.1)
- 5-L-GLUTAMYL-L-AMINO-ACID <=> 5-Oxoproline + L-2-AMINO-ACID (rxn19757, EC 2.3.2.4)